Reaction: L-Lysine 2,3-aminomutase
KEGG reaction R00461

## Equation
L-Lysine <=> (3S)-3,6-Diaminohexanoate

## Compounds
- L-Lysine (C00047, C6H14N2O2)
- (3S)-3,6-Diaminohexanoate (C01142, C6H14N2O2)

## Substrate-product pairs
- L-Lysine / (3S)-3,6-Diaminohexanoate (RC00303)

## Pathways
- Lysine degradation (map00310)
- Metabolic pathways (map01100)

## Enzymes
- lysine 2,3-aminomutase (EC 5.4.3.2)

## Orthologs
- lysine 2,3-aminomutase (kamA, K01843)

## Comment
- radical intermediate

## Cross-references
- RHEA: 19180
